Mitochondrial respiratory chain complex IV, COX5B variant
Organism: Saccharomyces cerevisiae S288C
Complex Portal accession: CPX-1722
Also called: Cytochrome C oxidase; Cytochrome c oxidase; NADH cytochrome c oxidase; Cytochrome a3; Ferrocytochrome c: oxygen oxidoreductase; Mitochondrial electron transport complex IV
Assembly: Heteroduodecamer

Key role in aerobic respiration, in which mitochondrial enzymes accept electrons from electron carriers reduced in glycolysis and the tricarboxylic acid cycle. A complex metalloprotein that transfers electrons from reduced cytochrome c to molecular oxygen and conserves the free energy released in this exergonic reaction by maintaining a transmembrane proton gradient which is utilized to drive the synthesis of ATP or ion transport across the membrane. The four protons consumed in the reduction of one oxygen molecule to water are taken from the mitochondrial matrix and, coupled to this reaction, four additional protons are translocated from the matrix to the intermembrane space. This variant contains subunit 5B, in place of 5a, expression of which is switched on when the O2 concentration drops below a threshold of 0.5 uM O2, and results in a cytochrome-c oxidase which has a higher turnover rate for nitric oxide production. This thought to be a positive feedback mechanism in which mitochondrially produced nitric oxide induces expression of COX5b, whose protein product then functions to enhance the ability of Cytochrome c to produce nitric oxide in hypoxic/anoxic cells.

Gene Ontology: mitochondrial membrane (GO:0031966); cellular respiration (GO:0045333); cytochrome-c oxidase activity (GO:0004129); mitochondrial electron transport, cytochrome c to oxygen (GO:0006123); respiratory chain complex IV (GO:0045277)

Components:
- copper cation (CHEBI:23378), 3 copies
- heme (CHEBI:30413), 2 copies
- COX1 (Cytochrome c oxidase subunit 1, UniProt P00401), 1 copy
- COX2 processed chain (Cytochrome c oxidase subunit 2, UniProt P00410-PRO_0000006048), 1 copy
- COX3 (Cytochrome c oxidase subunit 3, UniProt P00420), 1 copy
- COX5B processed chain (Cytochrome c oxidase subunit 5B, mitochondrial, UniProt P00425-PRO_0000006098), 1 copy
- COX6 processed chain (Cytochrome c oxidase subunit 6, mitochondrial, UniProt P00427-PRO_0000006108), 1 copy
- COX4 processed chain (Cytochrome c oxidase subunit 4, mitochondrial, UniProt P04037-PRO_0000006114), 1 copy
- COX8 processed chain (Cytochrome c oxidase subunit 8, mitochondrial, UniProt P04039-PRO_0000006173), 2 copies
- COX9 processed chain (Cytochrome c oxidase subunit 9, mitochondrial, UniProt P07255-PRO_0000006076), 1 copy
- COX7 (Cytochrome c oxidase subunit 7, mitochondrial, UniProt P10174), 1 copy
- COX13 processed chain (Cytochrome c oxidase subunit 13, mitochondrial, UniProt P32799-PRO_0000006127), 1 copy
- COX12 (Cytochrome c oxidase subunit 12, mitochondrial, UniProt Q01519), 1 copy

EC: 7.1.1.9
Rhea reactions: RHEA:11436
Evidence: physical interaction evidence used in manual assertion (ECO:0000353); intact:EBI-2435962
References: PMID 18388202, PMID 2986105, PMID 18975062